Pathway figure: Autophagy in the defense against cellular proteotoxicity
Paper: Autophagic pathways and metabolic stress. S. Kaushik, et al. Diabetes Obes Metab. ;12(0 2):4-14. PMC3994321, F2

Caption: Autophagy in the defense against cellular proteotoxicity. (A) Soluble cytosolic proteins can normally undergo selective degradation by the ubiquitin proteasome system (UPS) or in the lysosome via chaperone-mediated autophagy (CMA). (B) Once proteins organize into abnormal protein complexes (protein oligomers or aggregates), they are no longer amenable for degradation through the above-mentioned pathways,which require complete unfolding of the protein substrate before degradation. Aggregated pathogenic proteins [mutant tau, α-synuclein and huntingtin (htt) are depicted here] can only be removed from the cytosol by macroautophagy. The presence of these pathogenic proteins can affect functioning of the different proteolytic systems. Mutant forms of α-synuclein and tau, for example, have been shown to directly inhibit the proteolytic activity of the UPS (a). In addition, the inability of these mutant proteins to cross the lysosomal membrane when targeted to lysosomes via CMA results in blockage of this autophagic pathway (b). Pathogenic forms of htt have been shown to diminish normal macroautophagy activity by directly interfering with the recognition of cargo by the limiting autophagosome membrane, giving instead rise to ‘empty’ autophagosomes (APGs) (c). Later steps in macroautophagy, for example, APG trafficking or autophagosome–lysosome fusion (d), are also susceptible to the effect of pathogenic proteins.
